An enzyme

Reaction:
* Hydrolysis of DNA containing ring-opened 7-methylguanine residues, releasing 2,6-diamino-4-hydroxy-5-(N-methyl)formamidopyrimidine

The enzyme described above: DNA-formamidopyrimidine glycosylase
EC 3.2.2.23
Class: Hydrolases > Glycosylases > Hydrolysing N-glycosyl compounds
Systematic name: DNA glycohydrolase [2,6-diamino-4-hydroxy-5-(N-methyl)formamidopyrimide releasing]
Also called: Fapy-DNA glycosylase; deoxyribonucleate glycosidase; 2,6-diamino-4-hydroxy-5N-formamidopyrimidine-DNA glycosylase; 2,6-diamino-4-hydroxy-5(N-methyl)formamidopyrimidine-DNA glycosylase; formamidopyrimidine-DNA glycosylase; DNA-formamidopyrimidine glycosidase; Fpg protein

Comment:
* May play a significant role in processes leading to recovery from mutagenesis and/or cell death by alkylating agents. Also involved in the GO system responsible for removing an oxidatively damaged form of guanine (7,8-dihydro-8-oxoguanine) from DNA.

Orthologs:
* formamidopyrimidine-DNA glycosylase (mutM, fpg, K10563): Arabidopsis MMH-1; E. coli mutM

History:
* EC 3.2.2.23 created 1990, modified 2000

References:
* Boiteux S et al. Formamidopyrimidine-DNA glycosylase of Escherichia coli: cloning and sequencing of the fpg structural gene and overproduction of the protein. EMBO J 6:3177-83 (1987) PMID:3319582
